Left side:
- 2 x N-(3-carboxypropanoyl)-N-hydroxyputrescine [N-(3-carboxypropanoyl)-N-hydroxyputrescine zwitterion]: CHEBI:229776; formula C8H16N2O4, charge 0; SMILES [NH3+]CCCCN(O)C(=O)CCC(=O)[O-]
- ATP [ATP(4−)]: CHEBI:30616; formula C10H12N5O13P3, charge -4; SMILES Nc1ncnc2c1ncn2[C@@H]1O[C@H](COP(=O)([O-])OP(=O)([O-])OP(=O)([O-])[O-])[C@@H](O)[C@H]1O
Right side:
- pre-putrebactin [pre-putrebactin zwitterion]: CHEBI:229777; formula C16H30N4O7, charge 0; SMILES [NH3+]CCCCN(O)C(=O)CCC(=O)NCCCCN(O)C(=O)CCC(=O)[O-]
- AMP [adenosine 5'-monophosphate(2−)]: CHEBI:456215; formula C10H12N5O7P, charge -2; SMILES Nc1ncnc2c1ncn2[C@@H]1O[C@H](COP(=O)([O-])[O-])[C@@H](O)[C@H]1O
- diphosphate [diphosphate(3−)]: CHEBI:33019; formula HO7P2, charge -3; SMILES O=P([O-])([O-])OP(=O)([O-])O
- H(+) [hydron]: CHEBI:15378; formula H, charge 1; SMILES [H+]
Reaction SMILES (left to right): [NH3+]CCCCN(O)C(=O)CCC(=O)[O-].[NH3+]CCCCN(O)C(=O)CCC(=O)[O-].NC1=NC=NC2=C1N=CN2[C@@H]1O[C@H](COP(=O)([O-])OP(=O)([O-])OP(=O)([O-])[O-])[C@@H](O)[C@H]1O>>[NH3+]CCCCN(O)C(=O)CCC(=O)NCCCCN(O)C(=O)CCC(=O)[O-].NC1=NC=NC2=C1N=CN2[C@@H]1O[C@H](COP(=O)([O-])[O-])[C@@H](O)[C@H]1O.O=P([O-])([O-])OP(=O)([O-])O.[H+]
Status: approved, chemically balanced.

Enzymes curated in Swiss-Prot (2 proteins, 2 organisms):
- Shewanella sp. (strain MR-4): pubC, Putrebactin synthase (P0DXD6; physiological direction left-to-right; experimental; PMID:18630910)
- Shewanella sp. (strain MR-7): pubC, Putrebactin synthase (Q0HWI9; physiological direction left-to-right; experimental; PMID:18630910)

Literature: PMID:18630910

These participants make up RHEA:79283: 2 N-(3-carboxypropanoyl)-N-hydroxyputrescine + ATP = pre-putrebactin + AMP + diphosphate + H(+)
Cross-references: MetaCyc RXN-11008
Comment: RHEA:79283 part of RHEA:79279
